Pathway: glutathione biosynthesis
Organism: Solanum lycopersicum (Tomato) (Lycopersicon esculentum)

Class: Sulfur metabolism

Sub-pathway: glutathione from L-cysteine and L-glutamate
Step 1 of 2: Glutamate--cysteine ligase, chloroplastic, gene GSH1, UniProt O22493, EC 6.3.2.2
  L-cysteine + L-glutamate + ATP = gamma-L-glutamyl-L-cysteine + ADP + phosphate + H(+) [RHEA:13285]
  Location: Plastid, chloroplast
Step 2 of 2: Glutathione synthetase, chloroplastic, gene GSH2, UniProt O22494, EC 6.3.2.3
  gamma-L-glutamyl-L-cysteine + glycine + ATP = glutathione + ADP + phosphate + H(+) [RHEA:13557]
  Cofactors: Mg(2+)
  Location: Plastid, chloroplast
